Brusatol
KEGG compound C08754

[Properties]
- Formula: C26H32O11
- Exact mass: 520.1945
- Mol weight: 520.52

[Classification]
- Phytochemical compounds > Terpenoids > Triterpenoids (C30) > Dammarenes

[Cross-references]
- CAS: 14907-98-3
- PubChem: 10947
- KNApSAcK: C00003704
- NIKKAJI: J34.210F
